fumarate(2-) (Homo sapiens): relations recorded in Recon X
These relations were computed from reaction records, so a cited paper may support only one of the underlying steps.

fumarate(2-) is produced from (N(omega)-L-arginino)succinate(1-) [PMID 2263616, 3463959, 9256435, 11747432, 12408190]; (S)-malate(2-) [PMID 16774737, 17111171, 17111172]; 4-fumarylacetoacetate(2-) [PMID 5027618, 8364576, 11127930, 16602095]; FAD [PMID 6945861]; N(6)-(1,2-dicarboxylatoethyl)-AMP(4-) [PMID 1302001, 2004782, 8366112, 10958654]; SAICAR(4-) [PMID 1302001, 2004782, 8366112, 10958654, 18388293]; coenzyme Q10 [PMID 2843227, 8682198, 14249115, 14946179, 15652751, 15987702 and 8 more]; succinate(2-) [PMID 2843227, 6945861, 8682198, 14249115, 14946179, 15652751 and 9 more].
fumarate(2-) is used to produce (N(omega)-L-arginino)succinate(1-) [PMID 3463959, 11747432, 12408190]; (S)-malate(2-) [PMID 8200987, 16774737, 17111171, 17111172, 30761759, 33058874 and 1 more]; FAD [PMID 6945861]; succinate(2-) [PMID 6945861].
fumarate(2-) reacts with L-argininium(1+) [PMID 3463959, 11747432, 12408190].